Pathway figure: Noxa and Mcl-1 in the regulation of CPT-induced apoptosis
Paper: Noxa/Mcl-1 Balance Regulates Susceptibility of Cells to Camptothecin-Induced Apoptosis. Yide Mei, et al. Neoplasia. 2007 Oct;9(10):871-881. PMC2040214, Figure 6
Automatic matches of the figure's words to Homo sapiens gene names (unchecked): MCL1, AKT3, CREB5, PMAIP1, CREB3L1, CREB3L3, CREB3L2, ATF1, CREB3L4, CREB3, AKT1, CREM, AKT2, ATF2, CREB1

Caption: Hypothetical model of Noxa and Mcl-1 in the regulation of CPT-induced apoptosis. CPT activates PI3K/Akt signaling pathway, which, in turn, induces upregulation of both Noxa and Mcl-1. Although the upregulation of Noxa through transcriptional factor CREB has been elucidated in this study, the transcription factor responsible for CPT-induced Mcl-1 has not yet been identified. Nonetheless, based on the findings that Noxa can interact with Mcl-1 in the presence of CPT, Noxa/Mcl-1 balance model may be borrowed to explain the susceptibility of cells to CPT-induced apoptosis: when the concentration of proapoptotic protein Noxa exceeds that of antiapoptotic protein Mcl-1, CPT-induced apoptosis occurs (①); however, when Mcl-1 takes the upper hand, more free Mcl-1 will ultimately lead to CPT resistance (②).
